lpin-1, Protein LPIN-1 (Caenorhabditis elegans)

Lipid-related gene in the LIPID MAPS Proteome Database (LMP007881). Gene ID 179853. UniProt Q9XXT5.

Synonyms: CELE_H37A05.1
GO function: phosphatidate phosphatase activity (ISS)
GO process: cellular component organization (IMP); dephosphorylation (ISS); embryo development (IMP); embryo development ending in birth or egg hatching (IMP); endoplasmic reticulum organization (IMP); lamin depolymerization (IMP); lipid storage (IMP); mitotic sister chromatid segregation (IMP); nematode larval development (IMP); nuclear envelope disassembly (IMP); nuclear envelope reassembly (IMP); protein localization to nucleus (IMP); regulation of nuclear division (IMP)
GO component: cytoplasm (IDA); endoplasmic reticulum (IDA); nuclear envelope (IDA); nucleoplasm (IDA)
Domains: HAD-like domain; LNS2, Lipin/Ned1/Smp2; Lipin, N-terminal